Cyp3a13: innate immunity interactions
Curated in InnateDB. Organism: Mus musculus.

Rxra interacts with Cyp3a13 (physical association; Cyp3a13 dna). chromatin immunoprecipitation assays, macrophage, bone marrow, PMID 17074929